Effect of 23‑hydroxybetulinic acid on lung adenocarcinoma and its mechanism of action
Effect of 23‑hydroxybetulinic acid on lung adenocarcinoma and its mechanism of action. Boyu Tan, et al. Exp Ther Med. 2024 Jun;27(6):239. PMC11019653, F7

23-HBA inhibits the proliferation of lung adenocarcinoma cells by causing cell cycle arrest in the G1 phase. PPAR-γ may function as a tumor-suppressor gene in lung adenocarcinoma, and this finding may be related to the PPAR signaling pathway and mitochondrial ROS. PPAR signaling pathway-related genes were shown to be associated with the clinical prognosis of patients with lung adenocarcinoma. 23-HBA, 23-hydroxybetulinic acid; PPAR, peroxisome proliferator-activated receptor; PTGS2, prostaglandin-endoperoxide synthase 2; ACE, angiotensin I-converting enzyme; MDM2, mouse double minute 2; ROS, reactive oxygen species.

Automatic matches of the figure's words to Homo sapiens gene names (unchecked): PTGS2, ACE, MDM2
